Caption: (A top) Cell: the fate of CD63 illustrates both the earlier distribution to the plasma membrane and the later participation into exosomes via two distinctive pathways: 1) the secretory pathway from ER → Golgi → PM (brown dashed lines) and 2) the endocytic pathway from PM endosome MVB → (black dashed lines). Exosome: membrane topology of the full-length or its domain-deleted truncates. Tagged peptides as targeting moiety (T) or protein drug (D) are indicated. (B) Exosome: Schematic representation of experimental design and deletion strategy of CD63. The cutting sites are indicated by a scissor sign. (C) Names of the full-length CD63 and its truncates as well as their corresponding membrane topology. Circled T (green): targeting peptide on the outer surface of exosome. Circled D (red): protein drugs on the inner surface of exosome.
Paper: Sequential deletion of CD63 identifies topologically distinct scaffolds for surface engineering of exosomes in living human cells. Natalie Curley, et al. Nanoscale. ;12(22):12014-12026. PMC7313400, F1
Pathway figure: Exosome biogenesis and reconfiguring strategy of CD63 for surface display
